MNXR169027: reaction in the MetaNetX namespace

Reaction: reduced [NADPH--hemoprotein reductase] (MNXM1090405) + 17beta-estradiol (MNXM733896) + O2 (MNXM735438) = oxidized [NADPH--hemoprotein reductase] (MNXM1090406) + 4-hydroxy-17beta-estradiol (MNXM1371192) + H2O (WATER)
Not balanced or not checked.
Compounds:
- reduced [NADPH--hemoprotein reductase] (MNXM1090405; rheaG:11964)
- 17beta-estradiol (MNXM733896; chebi:16469), C18H24O2, charge 0, SMILES C[C@]12CC[C@@H]3C4=CC=C(O)C=C4CC[C@H]3[C@@H]1CC[C@@H]2O
- O2 (MNXM735438; chebi:15379), O2, charge 0, SMILES O=O
- oxidized [NADPH--hemoprotein reductase] (MNXM1090406; rheaG:11965)
- 4-hydroxy-17beta-estradiol (MNXM1371192; chebi:62845), C18H24O3, charge 0, SMILES C[C@]12CC[C@@H]3C4=CC=C(O)C(O)=C4CC[C@H]3[C@@H]1CC[C@@H]2O
- H2O (WATER; mnx:WATER), H2O, charge 0, SMILES [H]O[H]

The same reaction in each source database:
- Rhea 47280: 17beta-estradiol + reduced [NADPH--hemoprotein reductase] + O2 = 4-hydroxy-17beta-estradiol + oxidized [NADPH--hemoprotein reductase] + H2O + H(+)
